Type: protein
Organism: Homo sapiens

Targets:
[this protein] up-regulates Cell_growth (phenotype) (indirect). PMID 3563490
[this protein] is a component of [this protein]/GLI2 (complex). PMID 32766732
[this protein] increases the expression of CCND1 by transcriptional regulation (indirect). PMID 23074268, PMID 19860666
[this protein] increases the expression of [this protein] by transcriptional regulation (indirect). PMID 16571352
[this protein] increases the expression of HHIP by transcriptional regulation (indirect). PMID 16571352
[this protein] increases the expression of MYCN by transcriptional regulation (indirect). PMID 19860666
[this protein] increases the expression of PTCH1 by transcriptional regulation (indirect). PMID 16571352, PMID 19860666

Regulator: GLI1
Identifier: P08151
Protein name: Transcription activator GLI1